RAE1: innate immunity interactions
Curated in InnateDB. Organism: Homo sapiens.

- CREB1 interacts with RAE1 (physical association; RAE1 dna). chromatin immunoprecipitation array, lymphocyte, chronic myeloid leukemia cell line, PMID 18160048
- RAE1 interacts with Stat3 (physical association). pull down, epithelial cell, embryonic kidney cell line, PMID 24013128